Organism: Saccharomyces cerevisiae (strain YJM789) (Baker's yeast)

Member: L-serine dehydratase, gene SDL1, UniProt A6ZVB1, EC 4.3.1.17
  L-serine = pyruvate + NH4(+) [RHEA:19169]
  Cofactors: pyridoxal 5'-phosphate
  Location: Cytoplasm

Pathway: gluconeogenesis (carbohydrate biosynthesis) in Saccharomyces cerevisiae (strain YJM789) (Baker's yeast).
